# hsa-miR-1538

Organism: Homo sapiens
Source: miRTarBase
Content: experimentally tested microRNA to target interactions; genes are those of the organism named

Weak evidence from HITS-CLIP, PMID 23824327 (1):
- ADAMTS13 (ADAM metallopeptidase with thrombospondin type 1 motif 13)

Weak evidence from PAR-CLIP, PMID 20371350 (3):
- FHIP1A (FHF complex subunit HOOK interacting protein 1A)
- GPRC5C (G protein-coupled receptor class C group 5 member C)
- SRSF2 (serine and arginine rich splicing factor 2)

Weak evidence from PAR-CLIP, PMID 21572407 (1):
BAZ2A

Weak evidence from PAR-CLIP, PMID 22291592 (4):
- CLXN (calaxin)
- ZNF704 (zinc finger protein 704)
- RAB11FIP4 (RAB11 family interacting protein 4)
- NKX2-5 (NK2 homeobox 5)

Weak evidence from PAR-CLIP, PMID 23446348 (3):
ABCB11, KIF1C, TLK2

Weak evidence from PAR-CLIP, PMID 23592263 (9):
- ARHGDIA (Rho GDP dissociation inhibitor alpha)
- BRSK1 (BR serine/threonine kinase 1)
- CAPZB (capping actin protein of muscle Z-line subunit beta)
- HPCAL1 (hippocalcin like 1)
- LETMD1 (LETM1 domain containing 1)
- LLGL2 (LLGL scribble cell polarity complex component 2)
- MINK1 (misshapen like kinase 1)
- SEPTIN8 (septin 8)
- SLC6A1 (solute carrier family 6 member 1)

Weak evidence from PAR-CLIP, PMID 23708386 (1):
IGF2BP1

Weak evidence from PAR-CLIP, PMID 24398324 (2):
- CTC1 (CST telomere replication complex component 1)
- SLC2A1 (solute carrier family 2 member 1)

Weak evidence from PAR-CLIP, PMID 26701625 (6):
ACTN4, NFIC, KHSRP, IBA57, SSU72, LYPLA2
